Flurbiprofen
Ovis aries, Comparative Toxicogenomics Database, MeSH D005480

Interactions in context:
- Flurbiprofen binds to and results in decreased activity of PTGS1 protein (PMID 20669977)
